Target: GTF2F1+GTF2F2
Organism: Homo sapiens
Identifier: complex of P13984_P35269

Regulation collected from pathway and interaction resources:
- GTF2B (Transcription initiation factor IIB) activates GTF2F1+GTF2F2 [SIGNOR; PMID 27096372]

Intercellular roles and location: intracellular